MNXR116920: reaction in the MetaNetX namespace

Reaction: 1-(methylsulfanyl)-6-aci-nitrohexane (MNXM1104997) + an oxidized flavin (MNXM729100) + H2O (WATER) = (E)-6-(methylsulfanyl)hexanal oxime (MNXM3517) + a reduced flavin (MNXM728238) + O2 (MNXM735438)
Not balanced or not checked.

The same reaction in each source database:
- MetaCyc RXN-11416: (E)-6-(methylsulfanyl)hexanal oxime + dioxygen + a reduced [NADPH-hemoprotein reductase] => 1-(methylsulfanyl)-6-aci-nitrohexane + H2O + an oxidized [NADPH-hemoprotein reductase]
